Reaction: H2O + Taurodeoxycholate <-> Taurine + 3alpha,12alpha-Dihydroxy-5beta-cholanate (SABIO-RK)
Pathways: Primary bile acid biosynthesis
KEGG Reaction: R04487